An enzyme

Name of this enzyme: Transferred to 1.14.14.52
EC 1.14.13.49
Class: Oxidoreductases > Acting on paired donors, with incorporation or reduction of molecular oxygen > With NADH or NADPH as one donor, and incorporation of one atom of oxygen into the other donor

[Comment]
  Transferred entry: (S)-limonene 7-monooxygenase. Now classified as EC 1.14.14.52, (S)-limonene 7-monooxygenase

[History]
  EC 1.14.13.49 created 1992, modified 2003, deleted 2017
